Organism: Homo sapiens

Gene Ontology
Biological process: positive regulation of sequestering of zinc ion; transmembrane transport
Cellular component: integral to membrane; cytoplasmic membrane-bounded vesicle; lysosomal membrane; endosome membrane; late endosome
Molecular function: zinc ion transmembrane transporter activity

Protein: Zinc transporter 2 (gene SLC30A2, UniProt Q9BRI3, HMDBP12037, locus 1p35.3); also called ZnT-2, Solute carrier family 30 member 2